LOC100125304 protein (gene LOC100125304, UniProt A4IFL9, BMDBP01758)

Organism: Bos taurus
Type: enzyme
General function: Involved in nucleic acid binding

Associated metabolites:
trans-Aconitic acid; Zinc